Pathway figure: Discovery of Actinospene, a New Polyene Macrolide with Broad Activity against Plant Fungal Pathogens and Pathogenic Yeasts
Paper: The Discovery of Actinospene, a New Polyene Macrolide with Broad Activity against Plant Fungal Pathogens and Pathogenic Yeasts. Ying Tang, et al. Molecules. 2021 Nov;26(22):7020. PMC8621364, F5

Caption: Proposed biosynthetic pathway for actinospene. Genes are shown as gray arrows, and modules of the biosynthetic machinery each containing a set of catalytic domains illustrated as circles (KS, ketoacyl synthase; AT, acyl transferase; ACP, acyl carrier protein; KR, β-ketoacyl reductase; DH, β-hydroxyacyl dehydratase; TE, thioesterase). AT and KR domains are shown with predicted stereochemistry based on sequence alignment (ATa, malonyl-CoA; ATp, methylmalonyl-CoA; KRA1, A1-type ketoreductase; KRA2, A2-type ketoreductase; KRB1, B1-Type ketoreductase). * indicates an inactive DH domain.
